Reaction: 4'-methoxyviridicatin (MNXM1100808) + H(+) (MNXM1) + methyl isocyanate (MNXM61764) = (-)-4'-methoxycyclopenine (MNXM163929)
Mass and charge balanced.
Compounds:
- 4'-methoxyviridicatin (MNXM1100808; chebi:193536), C16H12NO3, charge -1, SMILES COC1=CC=C(C2=C([O-])C(=O)NC3=C2C=CC=C3)C=C1
- H(+) (MNXM1; mnx:PROTON), H, charge 1, SMILES [H+]
- methyl isocyanate (MNXM61764; chebi:59059), C2H3NO, charge 0, SMILES CN=C=O
- (-)-4'-methoxycyclopenine (MNXM163929; chebi:193535), C18H16N2O4, charge 0, SMILES COC1=CC=C([C@H]2O[C@]23C(=O)NC2=CC=CC=C2C(=O)N3C)C=C1

The same reaction in each source database:
- MetaCyc: (-)-4'-methoxycyclopenine => 4'-methoxyviridicatin + methyl isocyanate + H+
- Rhea: (-)-4'-methoxycyclopenine = 4'-methoxyviridicatin + methyl isocyanate + H(+)
- ModelSEED: (-)-4'-methoxycyclopenin = H+ + methyl isocyanate + 4'-methoxyviridicatin

Names: cyclopenase
EC numbers: 4.1.99.27 (cyclopenase)
Source identifiers: MetaCyc RXN-16982, Rhea 74463, ModelSEED rxn46589
MetaNetX MNXR120555
